MNXR108848: benzyl-(2R,3S)-2-methyl-3-hydroxybutanoate:NADP+ 3-oxidoreductase

Reaction: benzyl (2R,3S)-2-methyl-3-hydroxybutanoate + NADP(+) = H(+) + benzyl 2-methyl-3-oxobutanoate + NADPH
Mass and charge balanced.
Compounds:
- benzyl (2R,3S)-2-methyl-3-hydroxybutanoate (MNXM16243; chebi:16239), C12H16O3, charge 0, SMILES C[C@H](O)[C@@H](C)C(=O)OCC1=CC=CC=C1
- NADP(+) (MNXM5; chebi:58349), C21H25N7O17P3, charge -3, SMILES NC(=O)C1=CC=C[N+]([C@@H]2O[C@H](COP(=O)([O-])OP(=O)([O-])OC[C@H]3O[C@@H](N4C=NC5=C4N=CN=C5N)[C@H](OP(=O)([O-])[O-])[C@@H]3O)[C@@H](O)[C@H]2O)=C1
- H(+) (MNXM1; mnx:PROTON), H, charge 1, SMILES [H+]
- benzyl 2-methyl-3-oxobutanoate (MNXM3921; chebi:16079), C12H14O3, charge 0, SMILES CC(=O)C(C)C(=O)OCC1=CC=CC=C1
- NADPH (MNXM738702; chebi:57783), C21H26N7O17P3, charge -4, SMILES NC(=O)C1=CN([C@@H]2O[C@H](COP(=O)([O-])OP(=O)([O-])OC[C@H]3O[C@@H](N4C=NC5=C4N=CN=C5N)[C@H](OP(=O)([O-])[O-])[C@@H]3O)[C@@H](O)[C@H]2O)C=CC1
EC numbers: 1.1.1.217 (benzyl-2-methyl-hydroxybutyrate dehydrogenase)

The same reaction in each source database:
- KEGG R04370 (benzyl-(2R,3S)-2-methyl-3-hydroxybutanoate:NADP+ 3-oxidoreductase): Benzyl (2R,3S)-2-methyl-3-hydroxybutanoate + NADP+ <=> Benzyl 2-methyl-3-oxobutanoate + NADPH + H+
- MetaCyc 1.1.1.217-RXN: NADP+ + benzyl (2r,3s)-2-methyl-3-hydroxybutanoate = H+ + NADPH + benzyl-2-methyl-3-oxobutanoate
- Rhea 16405: benzyl (2R,3S)-2-methyl-3-hydroxybutanoate + NADP(+) = benzyl 2-methyl-3-oxobutanoate + NADPH + H(+)
- ModelSEED rxn03033 (benzyl-(2R,3S)-2-methyl-3-hydroxybutanoate:NADP+ 3-oxidoreductase; R04370; benzyl 2-methyl-3-hydroxybutyrate dehydrogenase; benzyl-2-methyl-hydroxybutyrate dehydrogenase): NADP + Benzyl (2R,3S)-2-methyl-3-hydroxybutanoate = NADPH + H+ + Benzyl 2-methyl-3-oxobutanoate
